Arsenic Trioxide (part 20 of 26)
Homo sapiens, Comparative Toxicogenomics Database, MeSH D000077237

- [Arsenic Trioxide results in increased abundance of arsenite] which results in decreased cellular metabolic process, in Neuroglia, Cell Line, Tumor (PMID 23968587)
- [Arsenic Trioxide results in increased abundance of arsenite] which results in decreased cellular metabolic process, in Neuroglia, Cell Line, Tumor, Spheroids, Cellular (PMID 23968587)
- Arsenic Trioxide results in increased cellular metabolic process, in Hepatic Stellate Cells, Cells, Cultured (PMID 32240679)
- Arsenic Trioxide results in increased cellular metabolic process, in Hepatocytes, Cell Line (PMID 35714947)
- [Arsenic Trioxide results in increased cellular response to X-ray] which results in decreased cellular metabolic process, in Medulla Oblongata, Cell Line, Tumor (PMID 32321992)
- [Arsenic Trioxide results in increased susceptibility to Ascorbic Acid] which results in decreased cellular metabolic process, in Bone and Bones, Cell Line, Tumor (PMID 38160894)
- Ascorbic Acid promotes the reaction [Arsenic Trioxide results in decreased cellular metabolic process], in Bone and Bones, Cell Line, Tumor (PMID 38160894)
- [Ascorbic Acid results in increased susceptibility to Arsenic Trioxide] which results in decreased cellular metabolic process, in Bone and Bones, Cell Line, Tumor (PMID 38160894)
- benzoylcarbonyl-aspartyl-glutamyl-valyl-aspartyl-fluoromethyl ketone inhibits the reaction [Arsenic Trioxide results in decreased cellular metabolic process], in K562 Cells (PMID 32305283)
- benzoylcarbonyl-aspartyl-glutamyl-valyl-aspartyl-fluoromethyl ketone inhibits the reaction [Arsenic Trioxide results in decreased cellular metabolic process], in Blood, Cell Line, Tumor (PMID 32305283)
- benzyloxycarbonylvalyl-alanyl-aspartyl fluoromethyl ketone inhibits the reaction [Arsenic Trioxide results in decreased cellular metabolic process], in K562 Cells (PMID 32305283)
- benzyloxycarbonylvalyl-alanyl-aspartyl fluoromethyl ketone inhibits the reaction [Arsenic Trioxide results in decreased cellular metabolic process], in Blood, Cell Line, Tumor (PMID 32305283)
- benzyloxycarbonylvalyl-alanyl-aspartyl fluoromethyl ketone inhibits the reaction [[Arsenic Trioxide results in increased abundance of arsenite] which results in decreased cellular metabolic process], in Neuroglia, Cell Line, Tumor, Spheroids, Cellular (PMID 23968587)
- BIBR 1532 inhibits the reaction [[Arsenic Trioxide affects cellular metabolic process] which results in increased mitotic G1 phase], in Breast, Cell Line, Tumor (PMID 32645343)
- BIBR 1532 promotes the reaction [[Arsenic Trioxide affects cellular metabolic process] which results in increased mitotic G1 phase], in Breast, Cell Line, Tumor (PMID 32645343)
- BIBR 1532 promotes the reaction [Arsenic Trioxide results in decreased cellular metabolic process], in MCF-7 Cells (PMID 32645343)
- BIBR 1532 promotes the reaction [Arsenic Trioxide results in decreased cellular metabolic process], in Breast, Cell Line, Tumor (PMID 32645343)
- [Cisplatin co-treated with Arsenic Trioxide] results in decreased cellular metabolic process, in Liver, Cell Line, Tumor (PMID 33634982)
- [CLIK 148 co-treated with [Arsenic Trioxide results in increased abundance of arsenite]] results in decreased cellular metabolic process, in Neuroglia, Cell Line, Tumor (PMID 23968587)
- CTSL protein affects the reaction [[Arsenic Trioxide results in increased abundance of arsenite] which results in decreased cellular metabolic process], in Neuroglia, Cell Line, Tumor (PMID 23968587)
- CTSL protein affects the reaction [[Arsenic Trioxide results in increased abundance of arsenite] which results in decreased cellular metabolic process], in Neuroglia, Cell Line, Tumor, Spheroids, Cellular (PMID 23968587)
- Curcumin promotes the reaction [Arsenic Trioxide results in decreased cellular metabolic process], in B-Lymphocytes, Cell Line, Tumor (PMID 34675983)
- Cycloheximide inhibits the reaction [Arsenic Trioxide results in decreased cellular metabolic process], in Lung, Epithelial Cells, Cell Line, Transformed (PMID 34303041)
- Dactinomycin inhibits the reaction [Arsenic Trioxide results in decreased cellular metabolic process], in Lung, Epithelial Cells, Cell Line, Transformed (PMID 34303041)
- Docetaxel promotes the reaction [Arsenic Trioxide results in decreased cellular metabolic process], in Stomach, Cell Line, Tumor (PMID 39903385)
- FAS protein affects the reaction [Arsenic Trioxide results in decreased cellular metabolic process], in Neurons, Cell Line, Tumor (PMID 34953944)
- FLNC protein affects the reaction [Arsenic Trioxide results in decreased cellular metabolic process], in Hepatocytes, Cell Line, Tumor (PMID 36801614)
- [Fluorouracil co-treated with Arsenic Trioxide] results in decreased cellular metabolic process, in Liver, Cell Line, Tumor (PMID 33634982)
- FOXO3 protein affects the reaction [Arsenic Trioxide results in decreased cellular metabolic process], in Human Umbilical Vein Endothelial Cells (PMID 31421153)
- Homoharringtonine promotes the reaction [Arsenic Trioxide results in decreased cellular metabolic process], in Myoblasts, Cell Line, Tumor (PMID 31307525)
- Homoharringtonine promotes the reaction [Arsenic Trioxide results in decreased cellular metabolic process], in Macrophages, Cell Line, Tumor (PMID 31307525)
- Homoharringtonine promotes the reaction [Arsenic Trioxide results in decreased cellular metabolic process], in Bone Marrow Cells, Tumor Cells, Cultured (PMID 31307525)
- HSF1 protein affects the reaction [Arsenic Trioxide results in decreased cellular metabolic process], in HeLa Cells (PMID 22496356)
- HSF1 protein inhibits the reaction [Arsenic Trioxide results in decreased cellular metabolic process], in HeLa Cells (PMID 22496356)
- ID1 protein inhibits the reaction [Arsenic Trioxide results in decreased cellular metabolic process], in Tongue, Cell Line, Tumor (PMID 31079498)
- MCL1 protein inhibits the reaction [Arsenic Trioxide results in decreased cellular metabolic process], in K562 Cells (PMID 32305283)
- NVP-BKM120 promotes the reaction [Arsenic Trioxide results in decreased cellular metabolic process], in MCF-7 Cells (PMID 31539632)
- Oxaliplatin promotes the reaction [Arsenic Trioxide results in decreased cellular metabolic process], in Stomach, Cell Line, Tumor (PMID 39903385)
- pifithrin affects the reaction [Arsenic Trioxide results in decreased cellular metabolic process], in Lung, Cell Line, Tumor (PMID 35030298)
- [pifithrin results in increased susceptibility to Arsenic Trioxide] which results in decreased cellular metabolic process, in MCF-7 Cells (PMID 35030298)
- [pifithrin results in increased susceptibility to Arsenic Trioxide] which results in decreased cellular metabolic process, in HCT116 Cells (PMID 35030298)
- [pifithrin results in increased susceptibility to Arsenic Trioxide] which results in decreased cellular metabolic process, in A549 Cells (PMID 35030298)
- SB 203580 inhibits the reaction [Arsenic Trioxide results in decreased cellular metabolic process], in Lung, Epithelial Cells, Cell Line, Transformed (PMID 34303041)
- sepantronium promotes the reaction [Arsenic Trioxide results in decreased cellular metabolic process], in K562 Cells (PMID 32305283)
- sepantronium promotes the reaction [Arsenic Trioxide results in decreased cellular metabolic process], in Blood, Cell Line, Tumor (PMID 32305283)
- setanaxib inhibits the reaction [Arsenic Trioxide results in decreased cellular metabolic process], in K562 Cells (PMID 32305283)
- [TP53 protein affects the susceptibility to Arsenic Trioxide] which results in decreased cellular metabolic process, in Colon, Cell Line, Tumor (PMID 35030298)
- [TP53 protein affects the susceptibility to Arsenic Trioxide] which results in decreased cellular metabolic process, in HT29 Cells (PMID 35030298)
- [TP53 protein affects the susceptibility to Arsenic Trioxide] which results in decreased cellular metabolic process, in Lung, Cell Line, Tumor (PMID 35030298)
- [TP53 protein affects the susceptibility to Arsenic Trioxide] which results in decreased cellular metabolic process, in Breast, Cell Line, Tumor (PMID 35030298)
- TRIM44 protein inhibits the reaction [Arsenic Trioxide results in decreased cellular metabolic process], in Blood, Cell Line, Tumor (PMID 39152142)
- U 0126 promotes the reaction [Arsenic Trioxide results in decreased cellular metabolic process], in Bone Marrow, Cell Line, Tumor (PMID 34058077)
- venetoclax inhibits the reaction [Arsenic Trioxide results in decreased cellular metabolic process], in Lung, Epithelial Cells, Cell Line, Transformed (PMID 34303041)
- Arsenic Trioxide results in decreased cellular respiration, in B-Lymphocytes, Cell Line, Tumor (PMID 21473291)
- [Proanthocyanidins affects cellular response to arsenic-containing substance] which affects the metabolism of Arsenic Trioxide, in Hepatocytes, Cell Line (PMID 31355259)
- [[Proanthocyanidins affects cellular response to arsenic-containing substance] which affects the metabolism of Arsenic Trioxide] which results in decreased abundance of arsenite, in Hepatocytes, Cell Line (PMID 31355259)
- [[Proanthocyanidins affects cellular response to arsenic-containing substance] which affects the metabolism of Arsenic Trioxide] which results in increased abundance of arsenic acid, in Hepatocytes, Cell Line (PMID 31355259)
- [[Proanthocyanidins affects cellular response to arsenic-containing substance] which affects the metabolism of Arsenic Trioxide] which results in increased abundance of Cacodylic Acid, in Hepatocytes, Cell Line (PMID 31355259)
- [[Proanthocyanidins affects cellular response to arsenic-containing substance] which affects the metabolism of Arsenic Trioxide] which results in increased abundance of monomethylarsonous acid, in Hepatocytes, Cell Line (PMID 31355259)
- Acetylcysteine inhibits the reaction [Arsenic Trioxide results in increased cellular response to DNA damage stimulus], in Hep G2 Cells (PMID 25972196)
- Arsenic Trioxide results in increased cellular response to DNA damage stimulus, in Hep G2 Cells (PMID 25972196)
- Arsenic Trioxide results in increased cellular response to DNA damage stimulus, in Breast, Cell Line, Tumor (PMID 29277637)
- Arsenic Trioxide results in decreased cellular response to fluoride, in Umbilical Veins, Human Umbilical Vein Endothelial Cells, Cells, Cultured (PMID 27750169)
- [Arsenic Trioxide results in increased cellular response to oxidative stress] which results in increased abundance of Malondialdehyde, in Liver, Hep G2 Cells (PMID 32017938)
- [Arsenic Trioxide results in increased abundance of Reactive Oxygen Species] which results in increased cellular response to reactive oxygen species, in Liver, Hep G2 Cells (PMID 32017938)
- Arsenic Trioxide affects cellular response to UV-B, in HaCaT Cells (PMID 33562002)
- [Arsenic Trioxide affects cellular response to UV-B] which results in decreased nucleotide-excision repair, in HaCaT Cells (PMID 33562002)
- [[Arsenic Trioxide affects cellular response to UV-B] which results in decreased nucleotide-excision repair] which results in increased abundance of Pyrimidine Dimers, in HaCaT Cells (PMID 33562002)
- [Arsenic Trioxide affects cellular response to UV-B] which results in increased positive regulation of apoptotic process, in HaCaT Cells (PMID 33562002)
- Arsenic Trioxide results in increased cellular response to X-ray, in Medulla Oblongata, Cell Line, Tumor (PMID 32321992)
- Arsenic Trioxide results in increased cellular senescence, in Cartilage, Articular, Chondrocytes (PMID 31734849)
- Arsenic Trioxide results in increased cellular senescence, in Hepatocytes, Cell Line, Tumor (PMID 36801614)
- Arsenic Trioxide results in increased cellular senescence, in A549 Cells (PMID 36801614)
- [Arsenic Trioxide results in increased cellular senescence] which results in increased activity of GLB1 protein, in Hepatocytes, Cell Line, Tumor (PMID 36801614)
- [Arsenic Trioxide results in increased cellular senescence] which results in increased activity of GLB1 protein, in A549 Cells (PMID 36801614)
- 9-phenanthrol inhibits the reaction [Arsenic Trioxide affects cellular sodium ion homeostasis], in Human Umbilical Vein Endothelial Cells, Cytosol (PMID 31054354)
- Arsenic Trioxide affects cellular sodium ion homeostasis, in Human Umbilical Vein Endothelial Cells, Cytosol (PMID 31054354)
- TRPM4 protein affects the reaction [Arsenic Trioxide affects cellular sodium ion homeostasis], in Human Umbilical Vein Endothelial Cells, Cytosol (PMID 31054354)
- Fenofibrate inhibits the reaction [[Tretinoin co-treated with Arsenic Trioxide] results in decreased cholesterol homeostasis], in Serum (PMID 32929351)
- Fenofibrate inhibits the reaction [[[Tretinoin co-treated with Arsenic Trioxide] results in decreased cholesterol homeostasis] which results in increased abundance of Cholesterol], in Serum (PMID 32929351)
- [Tretinoin co-treated with Arsenic Trioxide co-treated with Fenofibrate] results in increased cholesterol homeostasis, in Serum (PMID 32929351)
- [[Tretinoin co-treated with Arsenic Trioxide co-treated with Fenofibrate] results in increased cholesterol homeostasis] which results in decreased abundance of Cholesterol, in Serum (PMID 32929351)
- [Tretinoin co-treated with Arsenic Trioxide] results in decreased cholesterol homeostasis, in Serum (PMID 32929351)
- [[Tretinoin co-treated with Arsenic Trioxide] results in decreased cholesterol homeostasis] which results in increased abundance of Cholesterol, in Serum (PMID 32929351)
- Arsenic Trioxide results in increased chromatin remodeling, in Hep G2 Cells (PMID 31205918)
- MARVELD1 protein inhibits the reaction [Arsenic Trioxide results in increased chromatin remodeling], in Hep G2 Cells (PMID 31205918)
- [MARVELD1 protein results in decreased susceptibility to Arsenic Trioxide] which results in decreased chromatin remodeling, in Hep G2 Cells (PMID 31205918)
- Arsenic Trioxide results in decreased collagen-activated signaling pathway, in Blood Platelets (PMID 24466103)
- [Arsenic Trioxide results in decreased collagen-activated signaling pathway] which results in decreased positive regulation of platelet aggregation, in Blood Platelets (PMID 24466103)
- Arsenic Trioxide results in decreased colon epithelial cell migration, in Caco-2 Cells (PMID 29355690)
- [Arsenic Trioxide results in increased abundance of arsenite] which results in increased cysteine-type endopeptidase activity, in Neuroglia, Cell Line, Tumor, Spheroids, Cellular (PMID 23968587)
- benzyloxycarbonylvalyl-alanyl-aspartyl fluoromethyl ketone inhibits the reaction [[Arsenic Trioxide results in increased abundance of arsenite] which results in increased cysteine-type endopeptidase activity], in Neuroglia, Cell Line, Tumor, Spheroids, Cellular (PMID 23968587)
- Arsenic Trioxide results in increased detection of oxidative stress, in MCF-7 Cells (PMID 36442592)
- [Arsenic Trioxide results in increased detection of oxidative stress] which results in increased abundance of Reactive Oxygen Species, in MCF-7 Cells (PMID 36442592)
- Arsenic Trioxide results in decreased detoxification of arsenic-containing substance, in Urine (PMID 33549147)
- Arsenic Trioxide results in decreased detoxification of arsenic-containing substance, in Hair (PMID 33549147)
- Arsenic Trioxide results in decreased detoxification of arsenic-containing substance, in Nails (PMID 33549147)
- [Arsenic Trioxide results in decreased detoxification of arsenic-containing substance] which results in decreased methylation of Arsenicals, in Urine (PMID 33549147)
- [Arsenic Trioxide results in decreased detoxification of arsenic-containing substance] which results in decreased methylation of Arsenicals, in Hair (PMID 33549147)
- [Arsenic Trioxide results in decreased detoxification of arsenic-containing substance] which results in decreased methylation of Arsenicals, in Nails (PMID 33549147)
- [NVP-BKM120 co-treated with Arsenic Trioxide] results in decreased DNA biosynthetic process, in MCF-7 Cells (PMID 31539632)
- Arsenic Trioxide results in decreased DNA/DNA annealing activity, in Blood Cells, Cell Line, Tumor (PMID 37530740)
- Arsenic Trioxide results in decreased DNA methylation, in Liver, Cell Line, Tumor (PMID 24680928)
- Arsenic Trioxide results in decreased DNA repair, in Fibroblasts, Cell Line (PMID 25092648)
- Arsenic Trioxide results in increased DNA replication, in Hepatocytes, Cell Line (PMID 35714947)
- Arsenic Trioxide results in decreased dTMP biosynthetic process, in HeLa Cells, Cell Nucleus (PMID 28265077)
- Arsenic Trioxide results in decreased dTMP biosynthetic process, in HEK293 Cells, Cell Nucleus (PMID 28265077)
- Acetylcysteine inhibits the reaction [Arsenic Trioxide results in decreased epithelial cell-cell adhesion], in Bronchi, Epithelial Cells, Cell Line (PMID 32683294)
- Arsenic Trioxide results in decreased epithelial cell-cell adhesion, in Bronchi, Epithelial Cells, Cell Line (PMID 32683294)
- Arsenic Trioxide results in decreased erythrocyte differentiation, in Erythrocytes, Cell Line, Tumor (PMID 16360329)
- Arsenic Trioxide results in decreased erythrocyte differentiation, in K562 Cells (PMID 16360329)
- Arsenic Trioxide results in decreased erythrocyte differentiation, in Fetal Blood, Megakaryocyte Progenitor Cells, Cells, Cultured (PMID 16360329)
- Arsenic Trioxide results in decreased establishment of mitotic spindle orientation, in HeLa Cells (PMID 22496355)
- Y 27632 inhibits the reaction [Arsenic Trioxide results in decreased establishment of mitotic spindle orientation], in HeLa Cells (PMID 22496355)
- [Arsenic Trioxide affects mitotic cell cycle process] which results in increased G0 to G1 transition, in Bone Marrow, Macrophages, Cell Line, Tumor (PMID 36352148)
- [Arsenic Trioxide affects mitotic cell cycle process] which results in increased G0 to G1 transition, in Prostate, Cell Line, Tumor (PMID 35487055)
- [Arsenic Trioxide affects mitotic cell cycle process] which results in increased G0 to G1 transition, in K562 Cells (PMID 34025784)
- Arsenic Trioxide promotes the reaction [[Homoharringtonine affects mitotic cell cycle] which results in increased G0 to G1 transition], in Myoblasts, Cell Line, Tumor (PMID 31307525)
- [[Calcitriol co-treated with Arsenic Trioxide] affects mitotic cell cycle process] which results in increased G0 to G1 transition, in K562 Cells (PMID 34025784)
- [[Curcumin co-treated with Arsenic Trioxide] affects mitotic cell cycle process] which results in increased G0 to G1 transition, in Bone Marrow, Macrophages, Cell Line, Tumor (PMID 36352148)
- [[Curcumin co-treated with Arsenic Trioxide] affects mitotic cell cycle process] which results in increased G0 to G1 transition, in PC-3 Cells (PMID 35487055)
- [[Curcumin co-treated with Arsenic Trioxide] affects mitotic cell cycle process] which results in increased G0 to G1 transition, in Prostate, Cell Line, Tumor (PMID 35487055)
- [Arsenic Trioxide affects mitotic cell cycle process] which results in decreased G2/M transition of mitotic cell cycle, in Bone Marrow, Macrophages, Cell Line, Tumor (PMID 36352148)
- [Arsenic Trioxide affects mitotic cell cycle process] which results in increased G2/M transition of mitotic cell cycle, in MCF-7 Cells (PMID 36442592)
- [Arsenic Trioxide affects mitotic cell cycle process] which results in increased G2/M transition of mitotic cell cycle, in Bone Marrow, Macrophages, Cell Line, Tumor (PMID 34413873)
- [[Arsenic Trioxide co-treated with BIBR 1532] affects mitotic cell cycle] which results in decreased G2/M transition of mitotic cell cycle, in MCF-7 Cells (PMID 32645343)
- [[Arsenic Trioxide co-treated with Homoharringtonine] affects mitotic cell cycle] which results in decreased G2/M transition of mitotic cell cycle, in Macrophages, Cell Line, Tumor (PMID 31307525)
- [Arsenic Trioxide results in increased negative regulation of mitotic cell cycle] which results in increased G2/M transition of mitotic cell cycle, in Cartilage, Articular, Chondrocytes (PMID 31734849)
- [[Curcumin co-treated with Arsenic Trioxide] affects mitotic cell cycle process] which results in decreased G2/M transition of mitotic cell cycle, in Bone Marrow, Macrophages, Cell Line, Tumor (PMID 36352148)
- Arsenic Trioxide affects glucose homeostasis, in Serum (PMID 30376134)
- 2-(4-morpholinyl)-8-phenyl-4H-1-benzopyran-4-one inhibits the reaction [[Arsenic Trioxide affects glucose import] which results in increased uptake of 2-(N-(7-nitrobenz-2-oxa-1,3-diazol-4-yl)amino)-2-deoxyglucose], in Hepatocytes, Cell Line (PMID 35714947)
- 3-methyladenine inhibits the reaction [Arsenic Trioxide results in decreased glucose import], in Hep G2 Cells (PMID 30362509)
- AKT1 protein affects the reaction [[Arsenic Trioxide affects glucose import] which results in increased uptake of 2-(N-(7-nitrobenz-2-oxa-1,3-diazol-4-yl)amino)-2-deoxyglucose], in Hepatocytes, Cell Line (PMID 35714947)
- Arsenic Trioxide affects glucose import, in Hepatocytes, Cell Line (PMID 35714947)
- [Arsenic Trioxide affects glucose import] which results in increased uptake of 2-(N-(7-nitrobenz-2-oxa-1,3-diazol-4-yl)amino)-2-deoxyglucose, in Hepatocytes, Cell Line (PMID 35714947)
- Arsenic Trioxide inhibits the reaction [[2-(4-morpholinyl)-8-phenyl-4H-1-benzopyran-4-one affects glucose import] which results in decreased uptake of 2-(N-(7-nitrobenz-2-oxa-1,3-diazol-4-yl)amino)-2-deoxyglucose], in Hepatocytes, Cell Line (PMID 35714947)
- Arsenic Trioxide inhibits the reaction [[Deoxyglucose affects glucose import] which results in decreased uptake of 2-(N-(7-nitrobenz-2-oxa-1,3-diazol-4-yl)amino)-2-deoxyglucose], in Hepatocytes, Cell Line (PMID 35714947)
- Arsenic Trioxide results in decreased glucose import, in Hep G2 Cells (PMID 30362509)
- BAY-876 inhibits the reaction [[Arsenic Trioxide affects glucose import] which results in increased uptake of 2-(N-(7-nitrobenz-2-oxa-1,3-diazol-4-yl)amino)-2-deoxyglucose], in Hepatocytes, Cell Line (PMID 35714947)
- Deoxyglucose inhibits the reaction [[Arsenic Trioxide affects glucose import] which results in increased uptake of 2-(N-(7-nitrobenz-2-oxa-1,3-diazol-4-yl)amino)-2-deoxyglucose], in Hepatocytes, Cell Line (PMID 35714947)
- Palmitic Acid inhibits the reaction [Arsenic Trioxide results in decreased glucose import], in Hep G2 Cells (PMID 30362509)
- Rosiglitazone inhibits the reaction [Arsenic Trioxide results in decreased glucose import], in Hep G2 Cells (PMID 30362509)
- Taurine inhibits the reaction [Arsenic Trioxide results in decreased glucose import], in Hep G2 Cells (PMID 30362509)
- Acetylcysteine inhibits the reaction [Arsenic Trioxide results in decreased glutathione biosynthetic process], in HT29 Cells (PMID 28115242)
- Arsenic Trioxide affects glutathione biosynthetic process, in Stomach, Cell Line, Tumor (PMID 27044562)
- Arsenic Trioxide results in decreased glutathione biosynthetic process, in Jurkat Cells (PMID 25410152)
- Arsenic Trioxide results in decreased glutathione biosynthetic process, in HT29 Cells (PMID 28115242)
- Arsenic Trioxide results in decreased glutathione biosynthetic process, in Cell Line (PMID 29751151)
- Arsenic Trioxide results in decreased glutathione biosynthetic process, in Bronchi, Cell Line (PMID 28803342)
- [chrysin results in increased susceptibility to Arsenic Trioxide] which results in decreased glutathione biosynthetic process, in Brain, Neuroglia, Cell Line, Tumor (PMID 28458011)
- Docosahexaenoic Acids inhibits the reaction [Arsenic Trioxide results in decreased glutathione biosynthetic process], in Cell Line (PMID 29751151)
- Grape Seed Proanthocyanidins inhibits the reaction [Arsenic Trioxide results in decreased glutathione biosynthetic process], in Bronchi, Cell Line (PMID 28803342)
- [ruxolitinib co-treated with Arsenic Trioxide] results in decreased glutathione biosynthetic process, in U937 Cells (PMID 30012499)
- [ruxolitinib co-treated with Arsenic Trioxide] results in decreased glutathione biosynthetic process, in Bone Marrow, Cell Line, Tumor (PMID 30012499)
- Arsenic Trioxide affects glutathione metabolic process, in Cell Line, Tumor (PMID 22753750)
- Arsenic Trioxide affects glutathione metabolic process, in Myeloid Progenitor Cells, Cell Line, Tumor (PMID 25003661, 25144547)
- Arsenic Trioxide affects glutathione metabolic process, in Retina, Cell Line, Tumor (PMID 25246272)
- Arsenic Trioxide affects glutathione metabolic process, in Hep G2 Cells (PMID 25341331)
- Arsenic Trioxide affects glutathione metabolic process, in Neuroglia, Cell Line, Tumor (PMID 24276018)
- Arsenic Trioxide affects glutathione metabolic process, in Lung, Cell Line, Tumor (PMID 24004876)
- Arsenic Trioxide affects glutathione metabolic process, in Cervix Uteri, Epithelial Cells, Cell Line, Tumor (PMID 25728215)
- Arsenic Trioxide affects glutathione metabolic process, in Liver, Cell Line, Tumor (PMID 33634982)
- Arsenic Trioxide affects glutathione metabolic process, in Hepatocytes, Cell Line (PMID 31355259)
- Arsenic Trioxide affects glutathione metabolic process, in MCF-7 Cells (PMID 34037972)
- Arsenic Trioxide affects glutathione metabolic process, in Colon, Cell Line, Tumor (PMID 34037972)
- Arsenic Trioxide affects glutathione metabolic process, in Pancreas, Cell Line, Tumor (PMID 34037972)
- [Arsenic Trioxide affects glutathione metabolic process] which results in decreased abundance of Glutathione, in Retina, Cell Line, Tumor (PMID 25246272)
- [Arsenic Trioxide affects glutathione metabolic process] which results in decreased abundance of Glutathione, in Hep G2 Cells (PMID 25341331)
- [Arsenic Trioxide affects glutathione metabolic process] which results in decreased abundance of Glutathione, in Myeloid Progenitor Cells, Cell Line, Tumor (PMID 25144547)
- [Arsenic Trioxide affects glutathione metabolic process] which results in decreased abundance of Glutathione, in Neuroglia, Cell Line, Tumor (PMID 24276018)
- [Arsenic Trioxide affects glutathione metabolic process] which results in decreased abundance of Glutathione, in Lung, Cell Line, Tumor (PMID 24004876)
- [Arsenic Trioxide affects glutathione metabolic process] which results in decreased abundance of Glutathione, in Liver, Cell Line, Tumor (PMID 33634982)
- [Arsenic Trioxide affects glutathione metabolic process] which results in decreased abundance of Glutathione, in Hepatocytes, Cell Line (PMID 31355259)
- [Arsenic Trioxide affects glutathione metabolic process] which results in decreased abundance of Glutathione, in MCF-7 Cells (PMID 34037972)
- [Arsenic Trioxide affects glutathione metabolic process] which results in decreased abundance of Glutathione, in Colon, Cell Line, Tumor (PMID 34037972)
- [Arsenic Trioxide affects glutathione metabolic process] which results in decreased abundance of Glutathione, in Pancreas, Cell Line, Tumor (PMID 34037972)
- [Arsenic Trioxide affects glutathione metabolic process] which results in increased abundance of Glutathione, in Myeloid Progenitor Cells, Cell Line, Tumor (PMID 25003661)
- [Arsenic Trioxide affects glutathione metabolic process] which results in increased abundance of Glutathione, in Cervix Uteri, Epithelial Cells, Cell Line, Tumor (PMID 25728215)
- [Arsenic Trioxide co-treated with Ascorbic Acid co-treated with Disulfiram] affects glutathione metabolic process, in Pancreas, Cell Line, Tumor (PMID 24126434)
- [[Arsenic Trioxide co-treated with Ascorbic Acid co-treated with Disulfiram] affects glutathione metabolic process] which results in decreased abundance of Glutathione, in Pancreas, Cell Line, Tumor (PMID 24126434)
- [Arsenic Trioxide co-treated with Cisplatin] affects glutathione metabolic process, in Liver, Cell Line, Tumor (PMID 33634982)
- [[Arsenic Trioxide co-treated with Cisplatin] affects glutathione metabolic process] which results in decreased abundance of Glutathione, in Liver, Cell Line, Tumor (PMID 33634982)
- [Arsenic Trioxide co-treated with Fluorouracil] affects glutathione metabolic process, in Liver, Cell Line, Tumor (PMID 33634982)
- [[Arsenic Trioxide co-treated with Fluorouracil] affects glutathione metabolic process] which results in decreased abundance of Glutathione, in Liver, Cell Line, Tumor (PMID 33634982)
- Arsenic Trioxide promotes the reaction [Resveratrol affects glutathione metabolic process], in Myeloid Progenitor Cells, Cell Line, Tumor (PMID 25144547)
- Arsenic Trioxide promotes the reaction [[Resveratrol affects glutathione metabolic process] which results in decreased abundance of Glutathione], in Myeloid Progenitor Cells, Cell Line, Tumor (PMID 25144547)
- GLS2 protein inhibits the reaction [Arsenic Trioxide affects glutathione metabolic process], in Neuroglia, Cell Line, Tumor (PMID 24276018)
- GLS2 protein inhibits the reaction [[Arsenic Trioxide affects glutathione metabolic process] which results in decreased abundance of Glutathione], in Neuroglia, Cell Line, Tumor (PMID 24276018)
- GLS protein inhibits the reaction [Arsenic Trioxide affects glutathione metabolic process], in Neuroglia, Cell Line, Tumor (PMID 24276018)
- GLS protein inhibits the reaction [[Arsenic Trioxide affects glutathione metabolic process] which results in decreased abundance of Glutathione], in Neuroglia, Cell Line, Tumor (PMID 24276018)
- Humic Substances promotes the reaction [Arsenic Trioxide affects glutathione metabolic process], in Cervix Uteri, Epithelial Cells, Cell Line, Tumor (PMID 25728215)
- Humic Substances promotes the reaction [[Arsenic Trioxide affects glutathione metabolic process] which results in increased abundance of Glutathione], in Cervix Uteri, Epithelial Cells, Cell Line, Tumor (PMID 25728215)
